Reaction: CMP (MNXM1103302) + KDO-lipid IV(A) HP (MNXM11941) = LipidA HP (MNXM1370478) + CMP-3-deoxy-D-manno-octulosonate (MNXM737872)
Not balanced or not checked.

The same reaction in each source database:
- BiGG: CMP C9H12N3O8P + H+ + KDO-lipid IV(A) HP = CMP-3-deoxy-D-manno-octulosonate + LipidA HP

Names: MOAT HP

Source identifiers: BiGG MOAT_HP
MetaNetX MNXR145672
